Pathway: phosphatidylcholine biosynthesis
Organism: Xenopus laevis (African clawed frog)

Class: Phospholipid metabolism

Sub-pathway: phosphatidylcholine from phosphocholine
Step 2 of 2: Choline/ethanolaminephosphotransferase 1, gene cept1, UniProt Q7ZYQ3, EC 2.7.8.1, 2.7.8.2, 2.7.8.22
  CDP-ethanolamine + a 1,2-diacyl-sn-glycerol => a 1,2-diacyl-sn-glycero-3-phosphoethanolamine + CMP + H(+) [RHEA:32943]
  CDP-choline + a 1,2-diacyl-sn-glycerol => a 1,2-diacyl-sn-glycero-3-phosphocholine + CMP + H(+) [RHEA:32939]
  1-O-alkyl-2-acyl-sn-glycerol + CDP-choline => a 1-O-alkyl-2-acyl-sn-glycero-3-phosphocholine + CMP + H(+) [RHEA:36179]
  a 1-O-(1Z-alkenyl)-2-acyl-sn-glycerol + CDP-choline => a 1-O-(1Z-alkenyl)-2-acyl-sn-glycero-3-phosphocholine + CMP + H(+) [RHEA:36227]
  1,2-dioctanoyl-sn-glycerol + CDP-choline => 1,2-dioctanoyl-sn-glycero-3-phosphocholine + CMP + H(+) [RHEA:54232]
  1,2-didecanoyl-sn-glycerol + CDP-choline => 1,2-didecanoyl-sn-glycero-3-phosphocholine + CMP + H(+) [RHEA:54236]
  CDP-choline + 1,2-di-(9Z-octadecenoyl)-sn-glycerol => 1,2-di-(9Z-octadecenoyl)-sn-glycero-3-phosphocholine + CMP + H(+) [RHEA:54240]
  1-hexadecanoyl-2-(9Z-octadecenoyl)-sn-glycerol + CDP-choline => 1-hexadecanoyl-2-(9Z-octadecenoyl)-sn-glycero-3-phosphocholine + CMP + H(+) [RHEA:54244]
  CDP-ethanolamine + 1,2-di-(9Z-octadecenoyl)-sn-glycerol => 1,2-di-(9Z-octadecenoyl)-sn-glycero-3-phosphoethanolamine + CMP + H(+) [RHEA:54248]
  1-hexadecanoyl-2-(9Z-octadecenoyl)-sn-glycerol + CDP-ethanolamine => 1-hexadecanoyl-2-(9Z-octadecenoyl)-sn-glycero-3-phosphoethanolamine + CMP + H(+) [RHEA:54252]
  1-hexadecanoyl-2-(4Z,7Z,10Z,13Z,16Z,19Z-docosahexaenoyl)-sn-glycerol + CDP-choline => 1-hexadecanoyl-2-(4Z,7Z,10Z,13Z,16Z,19Z-docosahexaenoyl)-sn-glycero-3-phosphocholine + CMP + H(+) [RHEA:54332]
  1,2-di-(9Z-hexadecenoyl)-sn-glycerol + CDP-choline => 1,2-di-(9Z-hexadecenoyl)-sn-glycero-3-phosphocholine + CMP + H(+) [RHEA:54336]
  1,2-di-(9Z-hexadecenoyl)-sn-glycerol + CDP-ethanolamine => 1,2-di-(9Z-hexadecenoyl)-sn-glycero-3-phosphoethanolamine + CMP + H(+) [RHEA:54340]
  1-O-hexadecyl-2-acetyl-sn-glycerol + CDP-choline => 1-O-hexadecyl-2-acetyl-sn-glycero-3-phosphocholine + CMP + H(+) [RHEA:54348]
  1-O-hexadecyl-2-(5Z,8Z,11Z,14Z-eicosatetraenoyl)-sn-glycerol + CDP-choline => 1-O-hexadecyl-2-(5Z,8Z,11Z,14Z)-eicosatetraenoyl-sn-glycero-3-phosphocholine + CMP + H(+) [RHEA:54352]
  Cofactors: Mg(2+), Mn(2+)
  Location: Endoplasmic reticulum membrane; Multi-pass membrane protein. Nucleus membrane; Multi-pass membrane protein
  Function: Catalyzes both phosphatidylcholine and phosphatidylethanolamine biosynthesis from CDP-choline and CDP-ethanolamine, respectively. Involved in protein-dependent process of phospholipid transport to distribute phosphatidyl choline to the lumenal surface. Has a higher cholinephosphotransferase activity than ethanolaminephosphotransferase activity.
  Evidence for the pathway: by similarity
Step 2 of 2: Cholinephosphotransferase 1, gene chpt1, UniProt Q4KLV1, EC 2.7.8.2
  CDP-choline + a 1,2-diacyl-sn-glycerol => a 1,2-diacyl-sn-glycero-3-phosphocholine + CMP + H(+) [RHEA:32939] PMID:37179328
  1,2-dioctanoyl-sn-glycerol + CDP-choline => 1,2-dioctanoyl-sn-glycero-3-phosphocholine + CMP + H(+) [RHEA:54232] PMID:37179328
  1-octadecanoyl-2-(5Z,8Z,11Z,14Z-eicosatetraenoyl)-sn-glycerol + CDP-choline => 1-octadecanoyl-2-(5Z,8Z,11Z,14Z-eicosatetraenoyl)-sn-glycero-3-phosphocholine + CMP + H(+) [RHEA:54344]
  1-hexadecanoyl-2-(9Z-octadecenoyl)-sn-glycerol + CDP-choline => 1-hexadecanoyl-2-(9Z-octadecenoyl)-sn-glycero-3-phosphocholine + CMP + H(+) [RHEA:54244]
  1-hexadecanoyl-2-(4Z,7Z,10Z,13Z,16Z,19Z-docosahexaenoyl)-sn-glycerol + CDP-choline => 1-hexadecanoyl-2-(4Z,7Z,10Z,13Z,16Z,19Z-docosahexaenoyl)-sn-glycero-3-phosphocholine + CMP + H(+) [RHEA:54332]
  Cofactors: Mg(2+), Mn(2+)
  Location: Golgi apparatus membrane; Multi-pass membrane protein
  Function: Catalyzes the final step of de novo phosphatidylcholine (PC) synthesis, i.e. the transfer of choline phosphate from CDP-choline to the free hydroxyl of a diacylglycerol (DAG), producing a PC (PubMed:37179328). It thereby plays a central role in the formation and maintenance of vesicular membranes (By similarity). Shows a high preference for CDP-choline over CDP-ethanolamine as substrate (PubMed:37179328).
  Evidence for the pathway: experimental (PMID:37179328)
